Curated chemical-gene interactions, Comparative Toxicogenomics Database
Organism: Chrysemys picta

Interactions in context:
- the compound inhibits the reaction [[6-fluorotestosterone co-treated with Norgestrel] binds to and results in increased activity of AR protein] (PMID 33049310)
- the compound binds to and results in increased activity of ESR1 protein (PMID 33049310)

Compound: bisphenol A (MeSH C006780)
